Pathway: lipopolysaccharide metabolism
Organism: Escherichia coli O17:K52:H18 (strain UMN026 / ExPEC)

Class: Bacterial outer membrane biogenesis

Member: Lipopolysaccharide core heptose(II)-phosphate phosphatase, gene ais (ECUMN_2593), UniProt B7N5L7, EC 3.1.3.-
  Location: Periplasm
  Function: Catalyzes the dephosphorylation of heptose(II) of the outer membrane lipopolysaccharide core.
  Evidence for the pathway: by sequence model
